Regulon: PurR regulon
Organism: Lactococcus lactis subsp. cremoris SK11
Source: RegPrecise 3
Regulator type: Transcription factor
Regulation mode: repressor
Size: 21 genes in 13 operons
Method: comparative genomics reconstruction; positions are relative to the first gene's start codon
Biological process: Purine metabolism
Effector: 5-phosphoribosyl 1-pyrophosphate
Regulator family: PurR
Regulator locus tag: LACR_2590
Regulog: PurR - Streptococcaceae

Regulated operons:
- fhs. Site: ATTTCCGAACAAT at -134 (score 4.8). Genes: fhs (LACR_1007): Formate--tetrahydrofolate ligase (EC 6.3.4.3).
- folD. Site: AATTACGAACAAT at -53 (score 4.9). Genes: folD (LACR_0921): Methylenetetrahydrofolate dehydrogenase (NADP+) (EC 1.5.1.5) / Methenyltetrahydrofolate cyclohydrolase (EC 3.5.4.9).
- glyA. Site: ATTTCCGAACAAT at -205 (score 4.8). Genes: glyA (LACR_0617): Serine hydroxymethyltransferase (EC 2.1.2.1).
- bmpA. Site: ATTTCCGAACGTT at -124 (score 4.7). Genes: bmpA (LACR_1527): Predicted nucleoside ABC transporter, substrate-binding protein.
- guaC. Site: ATTTCCGAACGTT at -232 (score 4.7). Genes: guaC (LACR_1256): GMP reductase (EC 1.7.1.7).
- purD-LACR_1600-purE-purK. Site: AATTCCGAACAAT at -266 (score 4.9). Genes: purD (LACR_1601): Phosphoribosylamine--glycine ligase (EC 6.3.4.13); LACR_1600: Hypothetical hydrolase; purE (LACR_1599): Phosphoribosylaminoimidazole carboxylase catalytic subunit (EC 4.1.1.21); purK (LACR_1598): Phosphoribosylaminoimidazole carboxylase ATPase subunit (EC 4.1.1.21).
- purH. Site: ATTTCCGAACAAT at -171 (score 4.8). Genes: purH (LACR_1605): IMP cyclohydrolase (EC 3.5.4.10) / Phosphoribosylaminoimidazolecarboxamide formyltransferase (EC 2.1.2.3).
- ppa. Site: ATAACCGAACAAA at -157 (score 4.5). Genes: ppa (LACR_1998): Manganese-dependent inorganic pyrophosphatase (EC 3.6.1.1).
- pbuO. Site: ATTACCGAACGAT at -184 (score 4.7). Genes: pbuO (LACR_1894): Guanine/hypoxanthine permease.
- purM-purN. Site: ATTTCCGAACAAT at -115 (score 4.8). Genes: purM (LACR_1611): Phosphoribosylformylglycinamidine cyclo-ligase (EC 6.3.3.1); purN (LACR_1610): Phosphoribosylglycinamide formyltransferase (EC 2.1.2.2).
- hprT. Site: ATTTCCGAACGTT at -109 (score 4.7). Genes: hprT (LACR_1606): Hypoxanthine-guanine phosphoribosyltransferase (EC 2.4.2.8).
- purC-purS-LACR_1620-purL-purF. Sites: ATTTCCGAACATT at -132 (score 4.8); AAAACCGAACAAT at -115 (score 5.1). Genes: purC (LACR_1622): Phosphoribosylaminoimidazole-succinocarboxamide synthase (EC 6.3.2.6); purS (LACR_1621): Phosphoribosylformylglycinamidine synthase, PurS subunit (EC 6.3.5.3); LACR_1620: Phosphoribosylformylglycinamidine synthase, glutamine amidotransferase subunit (EC 6.3.5.3); purL (LACR_1619): Phosphoribosylformylglycinamidine synthase, synthetase subunit (EC 6.3.5.3) / Phosphoribosylformylglycinamidine synthase, glutamine amidotransferase subunit (EC 6.3.5.3); purF (LACR_1618): Amidophosphoribosyltransferase (EC 2.4.2.14).
- purR. Site: AGAAACGAACGTT at 6 (score 4.4). Genes: purR (LACR_2590): Purine metabolism transcriptional regulator PurR, PurR family.
